Candidate Homo sapiens genes, from OCR of the figure and alias matching: RORC, ATG13, TSC1, ULK1, PRKAG1, RHEB, CRTC1, RPS6KB2, PRKAB2, MTOR, KRAS, NRAS, HRAS, PDK1, PRKAG3, AKT1, PTEN, PRKAB1, PRKAR2B, TSC2, PRKACA, IRS1, RPS6KB1, PRKAA2, EIF2AK4, PRKACB, PRKAA1, PRKAR1B, PRKAR2A, PRKACG, PRKAG2, BCL2, STK11, RB1CC1, PRKAR1A

Caption: Regulation of autophagy induction in yeast and mammalian cells. a Regulatory complex for autophagy induction in yeast. In yeast, autophagy is mainly a starvation response, and Tor kinase complex 1 (TORC1) regulates the induction of autophagy upon sensing the nutrient conditions. Atg1 kinase, which is essential for both autophagy and the Cvt pathway, forms a putative complex with several Atg proteins that are primarily required for autophagy (in green) or the Cvt pathway (in purple). Under nutrient-rich conditions, TORC1 is active and Atg13 is highly phosphorylated, and this hyperphosphorylated Atg13 has a lower affinity for Atg1 and Atg17. Upon inactivation of TORC1 by nutrient starvation, Atg13 is rapidly and partially dephosphorylated, leading to a higher affinity for Atg1 and Atg17. The formation of the Atg1–Atg13–Atg17 ternary complex allows the activation of Atg1 kinase activity, which may regulate the switch between autophagy and the Cvt pathway in response to environmental changes. The function of additional components of the putative complex depicted here, including Atg20, Atg24, Atg29, Atg31 and Vac8, are not known. Atg11 may function in part as a scaffold protein. This figure is modified from Fig. 2 of b Multiple nutrient-sensing kinase signaling pathways converge on autophagy in yeast. TORC1 plays a major role in the regulation of autophagy. Ras is active under nutrient-rich conditions and allows the activation of PKA, which inhibits autophagy. The PKA and Sch9 signaling pathways cooperatively regulate the induction of autophagy in parallel with Tor, although Sch9 is also a direct substrate of TORC1. The eIF2α kinase signaling pathway positively regulates autophagy, and Gcn2 might be another target of TORC1. Snf1 and Pho85 are additional positive and negative regulatory components, respectively, of autophagy in yeast. c Regulation of autophagy in mammalian cells. mTor activation depends on several inputs, including nutrients (amino acids), energy (ATP) and growth factor (insulin/IGF). In response to insulin receptor stimulation, a class I phosphoinositide 3-kinase (PtdIns3K) is activated and generates PtdIns(3,4)P2 and PtdIns(3,4,5)P3 at the plasma membrane, and the latter two activate 3-phosphoinositide-dependent protein kinase 1 (PDK1) and protein kinase B (PKB)/Akt. PKB phosphorylates and inhibits the GTPase-activating protein complex TSC1–TSC2, leading to the stabilization of Rheb-GTP, which stimulates mTor, causing inhibition of autophagy. PTEN, a 3′-phosphoinositide phosphatase, antagonizes PKB and has a stimulatory effect on autophagy. Both mTor and PDK1 stimulate p70S6 kinase (p70S6K). In one model, under nutrient-rich conditions, activation of S6K directly stimulates autophagy, or it is stimulated indirectly through inhibition of PtdIns3K, allowing a basal level of autophagy for homeostatic purposes. Under starvation conditions, inhibition of mTor prevents further activation of S6K, which limits and prevents excessive autophagy. Both ATP and amino acid deprivation result in mTor inactivation independent of the insulin signaling pathway. Amino acids activate mTor via inhibition of the TSC1–TSC2 complex or are sensed by mTor directly. Energy stress causes activation of the LKB1–AMPK pathway, which inhibits mTor by activating TSC1–TSC2. AMPK phosphorylates and stabilizes p27, a cyclin-kinase inhibitor, leading to activation of autophagy. An antiapoptotic protein, Bcl-2, associates with Beclin 1, the mammalian homolog of Atg6, and inhibits a class III PtdIns3K complex, whereas the latter serves a stimulatory role in autophagy. Also shown is the notion that Atg1 overexpression negatively feeds back on Tor activity in Drosophila
Paper: An Overview of the Molecular Mechanism of Autophagy. Zhifen Yang, et al. Curr Top Microbiol Immunol. ;335:1-32. PMC2832191, Fig. 3a–c
Pathway figure: Regulation of autophagy induction in yeast and mammalian cells
